Pathway figure: Targeting Defective Proteostasis in the Collagenopathies
Paper: Targeting Defective Proteostasis in the Collagenopathies. Madeline Y. Wong, et al. Curr Opin Chem Biol. ;50:80-88. PMC6588406, Figure 1 |

Caption: Nascent procollagen polypeptides, comprised of N-propeptide (~15 kDa), triple-helical (up to ~100 kDa), and C-propeptide (~30 kDa) domains, are first co-translationally imported into the endoplasmic reticulum (ER). Within the ER, they undergo extensive co- and post-translational modifications prior to folding. These modifications include introduction of an N-glycan in the C-propeptide domain, extensive hydroxylation of proline residues that is required for thermal stability, and lysine hydroxylation that promotes extracellular crosslinking. Procollagen folding in the ER begins with the autonomous folding of the ~30 kDa C-propeptide domain on each monomeric strand, which can only begin after the entire protein is translated. The C-propeptide is a cysteine-rich domain whose folded state is stabilized by multiple intramolecular disulfide bonds. After the C-propeptide folds, individual C-propeptide domains recognize each other and assemble, a process that, at least for the fibrillar collagens, is mediated by Ca2+- and intermolecular disulfide bonds []. The resulting assembled C-propeptide trimer controls the triple helix register and initiates zipper-like folding of the proline- and glycine-rich triple-helical domain, a process that itself requires isomerization of hundreds of proline peptide bonds to the trans configuration. Triple-helix formation attenuates further procollagen hydroxylation, and sets the stage for secretion of the protein via a non-canonical pathway. For the fibrillar collagens, the mature protein is produced by cleavage of the propeptide domains, initiating extensive supramolecular assembly and the generation of hierarchical tissue architectures. This process is orchestrated by an extensive suite of ER chaperones and quality control mechanisms that are regulated by the three arms of the unfolded protein response (IRE1, ATF6, and PERK), as well as the related transcriptional responders OASIS and BBF2H7, which are highlighted in the lower portion of the figure.
